Caption: The non photochemical reduction of the PQ pool under dark anaerobic condition activates STN7 kinase which triggers state II transition (LHCII is migrated from PSII to PSI). During dark condition the acceleration of NDH mediated CET and PGR5 mediated CET was reported to be absent . In the present study, since anaerobic condition was given in dark, the acceleration of CET contributing to the non photochemical reduction could be eliminated. Thus, study with crr2-2 mutant have shown that NDH mediates the electron transfer from stromal reductants to PQ pool. The accumulation of stromal reductants responsible for dark reduction of the PQ pool could be due to the increased starch breakdown, glycolysis and other metabolic pathways. Anaerobic condition was reported to inhibit mitochondrial respiration thereby blocking the shuttling of redox equivalents between chloroplast and mitochondria. The inverted T corresponds to inhibition of the pathway.
Paper: Anaerobiosis Induced State Transition: A Non Photochemical Reduction of PQ Pool Mediated by NDH in Arabidopsis thaliana . Sreedhar Nellaepalli, et al. PLoS One. 2012;7(11):e49839. PMC3504099, F7
Pathway figure: Anaerobiosis Induced State Transition: A Non Photochemical Reduction of PQ Pool Mediated by NDH in Arabidopsis thaliana
